COP9 signalosome complex subunit 4
KEGG ortholog K12178
Symbol: COPS4, CSN4

Functional classification
  KEGG Orthology (KO) > Brite Hierarchies > Protein families: genetic information processing > Ubiquitin system
  Ubiquitin system > Deubiquitinating enzyme (DUB) > UBL-specific proteases (ULPs) > COP9 signalosome (CSN) complex

Genes in model organisms
  Homo sapiens (human): COPS4
  Mus musculus (house mouse): Cops4
  Drosophila melanogaster (fruit fly): CSN4
  Caenorhabditis elegans (nematode): csn-4
  Arabidopsis thaliana (thale cress): COP8
  Rattus norvegicus (rat): Cops4
  Danio rerio (zebrafish): cops4
  Oryza sativa japonica (Japanese rice): 4331948

References
  Groisman R et al. The ubiquitin ligase activity in the DDB2 and CSA complexes is differentially regulated by the COP9 signalosome in response to DNA damage. Cell 113:357-67 (2003) doi:10.1016/S0092-8674(03)00316-7
